chondrochloren B (cpd35428) in ModelSEED biochemistry

formula C28H42ClNO7, charge 0, mass 540.095; SMILES CCCC[C@@H](C)[C@H](O)[C@H](C)C(=O)/C(C)=C/C(OC)[C@@H](O)C(OCC)C(=O)N/C=C\c1ccc(O)c(Cl)c1; InChIKey BIBQKWSSQXEIHK-YIVCCVPUSA-N

MetaCyc CPD-18433

Formed in:
- FAD + H+ + 1'-carboxy-chondrochloren B <=> CO2 + FADH2 + chondrochloren B (rxn44320, EC 4.1.1.M3)
Consumed in:
- S-Adenosyl-homocysteine + H+ + chondrochloren B => S-Adenosyl-L-methionine + chondrochloren A (rxn46863, EC 2.1.1.M7)